miRNAs regulate the HSC activation and schistosomiasis liver fibrosis through modulating TGFB/SMAD signaling pathway
The role of microRNAs in the pathogenesis, grading and treatment of hepatic fibrosis in schistosomiasis. Qianglin Chen, et al. Parasit Vectors. 2019;12:611. PMC6937654, F1

miRNAs regulate the HSC activation and schistosomiasis liver fibrosis through modulating TGF-β/SMAD signaling pathway. The key event of schistosomiasis liver fibrosis is the HSC activation, where the TGF-β/SMAD signaling pathway plays a vital role in the process. After schistosome infection, soluble egg antigen (SEA) induces macrophages to secret TGF-β [, ], which is the classic fibrogenic cytokine that promotes the activation of HSC. TGF-β binds to the receptors leading to phosphorylation of Smad-2 and Smad-3, followed by aggregation with Smad-4 and subsequently drives the expression of Smad-7 which negatively regulates TGF-β/SMAD signaling by blocking the TGF-β type I receptor (TβRΙ). Upon HSC activation, synthesis of ECM proteins is enhanced, especially collagen I and II, therefore resulting in liver fibrosis. Dysregulation of miRNAs regulate the TGF-β/SMAD signaling pathway to influence the activation of HSC and therefore exert a pro-fibrosis (miR-21, miR-96 and miR-351) or anti-fibrosis (miR-203-3p, miR-454, let-7b and miR-29b-3p) role in schistosomiasis

Text mining of the figure suggests these Homo sapiens genes: TGFB1, SMAD7, SMAD2, SMAD3, VDR, COL3A1, SMAD4
Text mining of the figure suggests these Mus musculus genes: Smad7, Smad2, Smad3, Vdr, Col3a1, Smad4
